# methylecgonone reductase
EC 1.1.1.334
Class: Oxidoreductases > Acting on the CH-OH group of donors > With NAD+ or NADP+ as acceptor
Systematic name: ecgonine methyl ester:NADP+ oxidoreductase
Also called: MecgoR (gene name)

Reaction:
  ecgonine methyl ester + NADP+ = ecgonone methyl ester + NADPH + H+

Reactions in KEGG:
  Ecgonine methyl ester + NADP+ <=> Ecgonone methyl ester + NADPH + H+ (R10114)

Substrates:
  ecgonine methyl ester; NADP+

Products:
  ecgonone methyl ester; NADPH; H+

Pathways:
  Tropane, piperidine and pyridine alkaloid biosynthesis (map00960)
  Metabolic pathways (map01100)
  Biosynthesis of secondary metabolites (map01110)

Comment:
  The enzyme from the plant Erythroxylum coca catalyses the penultimate step in the biosynthesis of cocaine. In vivo the reaction proceeds in the opposite direction. With NADH instead of NADPH the reaction rate is reduced to 14%. The enzyme also reduces tropinone, nortropinone and 6-hydroxytropinone but with lower reaction rates.

Orthologs:
  methylecgonone reductase (MecgoR, K19651)

History:
  EC 1.1.1.334 created 2012

References:
  Jirschitzka J et al. Plant tropane alkaloid biosynthesis evolved independently in the Solanaceae and Erythroxylaceae. Proc Natl Acad Sci U S A 109:10304-9 (2012) PMID:22665766
